Complex: High-throughput cluster 263
Organism: Saccharomyces cerevisiae S288C
Source: YHTP2008, clusters from affinity purification and mass spectrometry

Subunits:
1. TRM8
2. TRM82

Related known complex: tRNA Methyltransferase Complex